RHEA:16269: azobenzene reductase

Enzyme classification: EC 1.7.1.6, azobenzene reductase
Equation: N,N-dimethyl-1,4-phenylenediamine + aniline + 2 NADP(+) = 4-(dimethylamino)azobenzene + 2 NADPH + 2 H(+)
Left side:
- N,N-dimethyl-1,4-phenylenediamine: CHEBI:15783; formula C8H12N2, charge 0; SMILES CN(C)c1ccc(N)cc1
- aniline: CHEBI:17296; formula C6H7N, charge 0; SMILES Nc1ccccc1
- 2 x NADP(+) [NADP(3−)]: CHEBI:58349; formula C21H25N7O17P3, charge -3; SMILES NC(=O)c1ccc[n+]([C@@H]2O[C@H](COP(=O)([O-])OP(=O)([O-])OC[C@H]3O[C@@H](n4cnc5c(N)ncnc54)[C@H](OP(=O)([O-])[O-])[C@@H]3O)[C@@H](O)[C@H]2O)c1
Right side:
- 4-(dimethylamino)azobenzene: CHEBI:17903; formula C14H15N3, charge 0; SMILES CN(C)c1ccc(N=Nc2ccccc2)cc1
- 2 x NADPH [NADPH(4−)]: CHEBI:57783; formula C21H26N7O17P3, charge -4; SMILES NC(=O)C1=CN([C@@H]2O[C@H](COP(=O)([O-])OP(=O)([O-])OC[C@H]3O[C@@H](n4cnc5c(N)ncnc54)[C@H](OP(=O)([O-])[O-])[C@@H]3O)[C@@H](O)[C@H]2O)C=CC1
- 2 x H(+) [hydron]: CHEBI:15378; formula H, charge 1; SMILES [H+]
Reaction SMILES (left to right): CN(C)C1=CC=C(N)C=C1.NC1=CC=CC=C1.NC(=O)C1=CC=C[N+]([C@@H]2O[C@H](COP(=O)([O-])OP(=O)([O-])OC[C@H]3O[C@@H](N4C=NC5=C4N=CN=C5N)[C@H](OP(=O)([O-])[O-])[C@@H]3O)[C@@H](O)[C@H]2O)=C1.NC(=O)C1=CC=C[N+]([C@@H]2O[C@H](COP(=O)([O-])OP(=O)([O-])OC[C@H]3O[C@@H](N4C=NC5=C4N=CN=C5N)[C@H](OP(=O)([O-])[O-])[C@@H]3O)[C@@H](O)[C@H]2O)=C1>>CN(C)C1=CC=C(N=NC2=CC=CC=C2)C=C1.NC(=O)C1=CN([C@@H]2O[C@H](COP(=O)([O-])OP(=O)([O-])OC[C@H]3O[C@@H](N4C=NC5=C4N=CN=C5N)[C@H](OP(=O)([O-])[O-])[C@@H]3O)[C@@H](O)[C@H]2O)C=CC1.NC(=O)C1=CN([C@@H]2O[C@H](COP(=O)([O-])OP(=O)([O-])OC[C@H]3O[C@@H](N4C=NC5=C4N=CN=C5N)[C@H](OP(=O)([O-])[O-])[C@@H]3O)[C@@H](O)[C@H]2O)C=CC1.[H+].[H+]
Status: approved, chemically balanced.
Gene Ontology function: GO:0050446 azobenzene reductase (NADP+) activity
Cross-references: MetaCyc AZOBENZENE-REDUCTASE-RXN; KEGG R05711

Enzymes curated in Swiss-Prot (1 proteins, 1 organisms):
- Bacillus sp. (strain OY1-2): azr, NADPH azoreductase (Q9FAW5)

Literature: PMID:11134015
